PCDH8 (Homo sapiens): relations recorded in Comparative Toxicogenomics Database
This database curates links between chemicals and genes. Its gene-to-gene pairs are inferred by rule, often only because both genes are linked to the same chemical, so the cited papers may not show a direct effect.

PCDH8 has its expression controlled by NOG [PMID 27188386].
PCDH8 is affected by 17beta-estradiol [PMID 19619570]; 2,3,7,8-tetrachlorodibenzodioxine [PMID 19465110, 19619570, 19901195]; N(alpha)-methyl-L-tryptophan [PMID 31054353]; Resveratrol [PMID 23557933]; afimoxifene [PMID 19901195]; aflatoxin B1 [PMID 27153756]; all-trans-retinoic acid [PMID 21934132]; amiodarone [PMID 19774075]; amosite asbestos [PMID 29626692]; antimycin A [PMID 33512557]; arsenite(3-) [PMID 23974009]; belinostat [PMID 26272509]; benzo[a]pyrene [PMID 27901495]; bisphenol A [PMID 31601247]; cadmium atom [PMID 21120746]; cocaine [PMID 18000554]; crocidolite asbestos [PMID 29626692]; dorsomorphin [PMID 27188386]; doxorubicin [PMID 29803840]; entinostat [PMID 26272509, 27188386]; fulvestrant [PMID 31601247]; mercury dibromide [PMID 27188386]; methylmercury chloride [PMID 26272509, 28001369]; nickel atom [PMID 25583101]; p-chloromercuribenzoic acid [PMID 26272509, 27188386].
PCDH8 is affected by panobinostat [PMID 26272509, 27188386]; rotenone [PMID 29955902]; tebufenpyrad [PMID 33512557]; thifluzamide [PMID 33512557]; trichostatin A [PMID 24935251, 26272509, 27188386]; triclosan [PMID 30510588]; valproic acid [PMID 17292431, 23179753, 24383497, 24935251, 25979313, 26272509 and 3 more].